Reaction: testololactone (MNXM1052) + Acceptor (MNXM8975) + H2O (WATER) = Reduced acceptor (MNXM1102419) + androst-4-ene-3,17-dione (MNXM730402) + O2 (MNXM735438)
Not balanced or not checked.
Compounds:
- testololactone (MNXM1052; chebi:18084), C19H26O3, charge 0, SMILES C[C@]12CCC(=O)C=C1CC[C@@H]1[C@@H]2CC[C@]2(C)OC(=O)CC[C@@H]12
- Acceptor (MNXM8975; keggC:C00028)
- H2O (WATER; mnx:WATER), H2O, charge 0, SMILES [H]O[H]
- Reduced acceptor (MNXM1102419; keggC:C00030)
- androst-4-ene-3,17-dione (MNXM730402; chebi:16422), C19H26O2, charge 0, SMILES C[C@]12CCC(=O)C=C1CC[C@@H]1[C@@H]2CC[C@]2(C)C(=O)CC[C@@H]12
- O2 (MNXM735438; chebi:15379), O2, charge 0, SMILES O=O

The same reaction in each source database:
- KEGG: Androstenedione + Reduced acceptor + Oxygen <=> Testololactone + Acceptor + H2O

Names: androst-4-ene-3,17-dione,hydrogen-donor:oxygen oxidoreductase (13-hydroxylating, lactonizing); androst-4-ene-3,17-dione monooxygenase
EC numbers: 1.14.99.12 (androst-4-ene-3,17-dione monooxygenase)
Source identifiers: KEGG R01833
MetaNetX MNXR107194
